Data on one enzyme class from the literature (BRENDA) (part 6 of 6)

Nazmeen, A.; Maiti, S. Oxidant stress induction and signalling in xenografted (human breast cancer-tissues) plus estradiol treated or N-ethyl-N-nitrosourea treated female rats via altered estrogen sulfotransferase (rSULT1E1) expressions and SOD1/catalase regulations (2018), Mol. Biol. Rep., 45, 2571-2584 .
Organisms: Homo sapiens, Rattus norvegicus, Rattus norvegicus Wistar
Natural substrates and products: 3'-phosphoadenylyl sulfate + 17beta-estradiol -> adenosine 3',5'-bisphosphate + 17beta-estradiol 3-sulfate [Homo sapiens, Rattus norvegicus, Rattus norvegicus Wistar]; 3'-phosphoadenylyl sulfate + estrone -> adenosine 3',5'-bisphosphate + estrone 3-sulfate [Homo sapiens, Rattus norvegicus, Rattus norvegicus Wistar]
Function: malfunction (impairment in the hepatic estrogen sulfotransferase (SULT1E1) protein expression are noticed with interfered hepatic free-thiols only in a N-ethyl-N-nitrosourea (ENU) and a xenograft-estradiol (E2) group compared to the arsenic group. Impairment of SULT1E1 expression and E2 regulations through oxidant-stress signalling. Oxidative stress has a vital role in E2 regulation and can structurally modify or alter the expression level of E2 metabolizing proteins. As such, estrogen receptors lose their DNA binding ability and thus impairing transcription. The estradiol binding site gets blocked in estrogen sulfotransferase under oxidative stress) [Rattus norvegicus]; malfunction (oxidative stress has a vital role in E2 regulation and can structurally modify or alter the expression level of E2 metabolizing proteins. As such, estrogen receptors lose their DNA binding ability and thus impairing transcription. The estradiol binding site gets blocked in estrogen sulfotransferase under oxidative stress) [Homo sapiens]; physiological function (estrogen sulfotransferase (SULT1E1) is a phase-2 drug metabolizing enzyme, it sulfonates estrogen and produces estradiol sulfate (E2S) or estrone sulfate (E1S), which are biologically inactive and unable to bind to estrogen receptor (ER)alpha or ERbeta, important role of rSULT1E1 in the regulation of estradiol (E2) metabolism, overview) [Homo sapiens, Rattus norvegicus]
Expression: down-regulated (rSULT1E1 expression is reduced in the liver tissues of the N-ethyl-N-nitrosourea-administered group and in the estradiol-treated group compared to the control group) [Rattus norvegicus]
Localisation: cytosol [Homo sapiens, Rattus norvegicus]
Source tissue: breast cancer cell [Homo sapiens]; liver [Homo sapiens, Rattus norvegicus]

Nazmeen, A.; Chen, G.; Maiti, S. Dependence between estrogen sulfotransferase (SULT1E1) and nuclear transcription factor Nrf-2 regulations via oxidative stress in breast cancer (2020), Mol. Biol. Rep., 47, 4691-4698 .
Organisms: Homo sapiens
Natural substrates and products: 3'-phosphoadenylyl sulfate + 17beta-estradiol -> adenosine 3',5'-bisphosphate + 17beta-estradiol 3-sulfate; 3'-phosphoadenylyl sulfate + estrone -> adenosine 3',5'-bisphosphate + estrone 3-sulfate
Function: malfunction (reduced SULT1E1 expression is observed in MCF-7 cells, breast tumour tissue also exhibits elevated E2 concentrations as compared to the surrounding); metabolism (interdependence between estrogen sulfotransferase (SULT1E1) and nuclear transcription factor Nrf-2, Nrf2 an oxidative stress responsive transcription protein, regulations via oxidative stress in breast cancer. Human estrogen sulfotransferase (SULT1E1) and nuclear factor erythroid 2-related factor 2 (Nrf-2) expressions influence each other in advanced human breast carcinogenesis. The difference in the metabolism of estradiol (E2) in pre- and postmenopausal women is connected with post-menopausal breast cancer. A synergism between reactive oxygen species (ROS) production and E2 generation is demonstrated. ROS dependent regulation of Nrf-2 is one of the most important determinants of E2 regulation by altering SULT1E1 expression. Oxidative stress is the link between SULT1E1 and Nrf2 expression); estradiol (E2) may be responsible for carcinogenesis in the breasts; physiological function (SULT1E1 deactivates estradiol and estrone by adding a sulfate group and forming estrogen sulfate which has least addiction towards the estrogen receptor)
Expression: up-regulated (factors HNF4alpha and Nrf2 induce the expression of enzyme SULT1E1. Factor HNF4alpha is induced by oxidative stress, and factor Nrf2 is induced by estradiol via the P13K/GSK3B pathway)
Localisation: cytosol
Source tissue: breast cancer cell (reduced SULT1E1 expression in MCF-7 cells, but elevated SULT1E1 expression in breast tumour tissue, which also exhibits elevated E2 concentrations and increased Nrf2 expression as compared to the surrounding. Nrf2 is an oxidative stress responsive transcription protein, in situ expression analysis, overview); MCF-7 cell (reduced SULT1E1 expression in MCF-7 cells, but elevated SULT1E1 expression in breast tumour tissue, which also exhibits elevated E2 concentrations and increased Nrf2 expression as compared to the surrounding. Nrf2 is an oxidative stress responsive transcription protein)

Mungenast, F.; Aust, S.; Vergote, I.; Vanderstichele, A.; Sehouli, J.; Braicu, E.; Mahner, S.; Castillo-Tong, D.C.; Zeillinger, R.; Thalhammer, T. Clinical significance of the estrogen-modifying enzymes steroid sulfatase and estrogen sulfotransferase in epithelial ovarian cancer (2017), Oncol. Lett., 13, 4047-4054 .
Organisms: Homo sapiens
Natural substrates and products: 3'-phosphoadenylyl sulfate + 17beta-estradiol -> adenosine 3',5'-bisphosphate + 17beta-estradiol 3-sulfate; 3'-phosphoadenylyl sulfate + estrone -> adenosine 3',5'-bisphosphate + estrone 3-sulfate
Function: physiological function (17beta-estradiol (E2) can contribute to the progression of epithelial ovarian cancer (EOC). Although the majority of patients with EOC are postmenopausal woman, when de novo estrogen production in the ovary has ceased, ovarian cancer cells remain exposed to estrogens synthesized locally in the cancer cells from inactive sulfonated steroid hormone precurxadsors, such as estrone sulfate taken up from the circulation via the sulfatase pathway. An abundance of the estrogen-modixadfying enzymes, including estrogen-activating steroid sulfatase (STS, EC 3.1.6.2) and estrogen-inactivating estrogen-sulfotransferase (SULT1E1), is important for providing active estrogen to EOC cells. In advanced stage high-grade serous EOC, the most frequent and lethal type of ovarian cancer, SULT1E1 expression is significantly associated with a better overall survival rate. Importance of SULT1E1-mediated estrogen inactivation in EOC, particularly high-grade serous EOC (HGSOC). Therefore, targeting the sulfatase pathway is a potenxadtial endocrine therapeutic intervention for certain patients with estrogen-responsive EOC)
Localisation: cytosol
Source tissue: epithelial ovarian cancer cell (determination of the levels of SULT1E1, STS and estrogen receptor alpha (ERalpha) protein in paraffin-embedded specimens from 206 patients with Federation of Gynecology and Obstetrics stage II-IV EOC treated with debulking surgery and standard platinum-based adjuvant chemotherapy. Significantly higher SULT1E1 levels are observed in better differentiated EOC tumors compared to grade 3 EOC tumors. STS and SULT1E1 levels are positively associated with ERalpha abundance)

Jackson, E.N.; Rowland-Faux, L.; James, M.O.; Wood, C.E. Administration of low dose triclosan to pregnant ewes results in placental uptake and reduced estradiol sulfotransferase activity in fetal liver and placenta (2018), Toxicol. Lett., 294, 116-121 .
Organisms: Ovis aries
Natural substrates and products: 3'-phosphoadenylyl sulfate + 17beta-estradiol -> adenosine 3',5'-bisphosphate + 17beta-estradiol 3-sulfate; 3'-phosphoadenylyl sulfate + estrone -> adenosine 3',5'-bisphosphate + estrone 3-sulfate
Inhibitors (-): triclosan (triclosan directly inhibits and indirectly induces certain phase II UDP-glucuronosyltransferase (UGT) and PAPS-sulfotransferase (SULT) enzymes. It is an especially potent competitive inhibitor of ovine placental estrogen sulfotransferase)
Function: malfunction (administration of low dose triclosan to pregnant ewes results in placental uptake and reduced estradiol sulfotransferase activity in fetal liver and placenta, effects of triclosan exposure (administered to late gestation fetal sheep for two days either by direct infusion into the fetal circulation or infusion into the maternal blood) of pregnant ewes on placental and hepatic sulfotransferase activity, overview. Placenta contained higher concentrations of triclosan than liver in each individual sheep in both treatment groups)
Localisation: cytosol
Source tissue: liver (fetal); placenta
pH optimum: 7.4 (assay at)
Temperature optimum: 37 °C (assay at)

Enzyme: EC 2.8.2.4: estrone sulfotransferase.
Nazmeen 2018, Protein: SULT1E1 (P49888) [Homo sapiens]; Sult1e1 (P52844) [Rattus norvegicus, Rattus norvegicus Wistar]
Nazmeen 2018, Names used: estrogen sulfotransferase [Homo sapiens, Rattus norvegicus]; hSULT1E1 [Homo sapiens]; rSULT1E1 [Rattus norvegicus]; SULT1E [Homo sapiens, Rattus norvegicus]
Nazmeen 2020, Protein: SULT1E1 (P49888)
Nazmeen 2020, Names used: estrogen sulfotransferase; SULT1E1
Mungenast 2017, Protein: SULT1E1 (P49888)
Mungenast 2017, Names used: estrogen sulfotransferase; SULT1E1
Jackson 2018, Names used: estradiol sulfotransferase; SULT1E1